Pathway figure: Elevated UA and reduced intracellular XOR contribute to tumor cell proliferation, migration, and survival
Paper: Contribution of uric acid to cancer risk, recurrence, and mortality. Mehdi A Fini, et al. Clin Transl Med. 2012;1:16-16. PMC3560981, Figure 2

Caption: Elevated UA and reduced intracellular XOR contribute to tumor cell proliferation, migration, and survival. ROS scavenging properties of extracellular UA are postulated to promote cancer cell growth and survival in part by protecting cells from oxidative stress induced apoptosis. This arises because tumor cells in general exhibit poor capacity to survive oxidative stress compared with normal cells and may therefore be protected by the antioxidant ROS scavenging properties of UA (J-Shaped dose–response curve; []). Loss of XOR expression in the most aggressive cancer cells also contributes to tumor cell proliferation, migration, and survival. In cells showing high level XOR expression, XOR modulates COX-2 and MMP expression reducing migratory activity []. However, loss of XOR expression in cancer cells increases COX-2 levels, MMP expression, and migratory activity. Loss of XOR expression may arise for many reasons, including the entry of UA into cancer cells. Import of UA into XOR deficient cancer cells may further promote proliferation and survival in part by stimulating expression of COX-2. The diminished XOR expression found in aggressive cancer cells would result in shunting the XOR substrates hypoxanthine and xanthine into the salvage pathway, providing substrates for nucleotide synthesis, tumor growth, and proliferation. The independent effects of leptin on cancer cells notwithstanding [,], the elevated levels of leptin observed in MetS associated cancer may also drive these processes both by inducing hyperuricemia and by down regulating cancer cell XOR.
